References for The Spanin2 (Spanin2) Family (TC 1.M.2)
======================================================

Fernandes, S. and C. São-José. (2018). Enzymes and Mechanisms Employed by Tailed Bacteriophages to Breach the Bacterial Cell Barriers. Viruses 10:.
Kongari, R., J. Snowden, J.D. Berry, and R. Young. (2018). Localization and Regulation of the T1 Unimolecular Spanin. J. Virol. 92:.
Summer, E.J., J. Berry, T.A. Tran, L. Niu, D.K. Struck, and R. Young. (2007). Rz/Rz1 lysis gene equivalents in phages of Gram-negative hosts. J. Mol. Biol. 373: 1098-1112.
Yamashita, W., S. Ojima, A. Tamura, A.H. Azam, K. Kondo, Z. Yuancheng, L. Cui, M. Shintani, M. Suzuki, Y. Takahashi, K. Watashi, S. Tsuneda, and K. Kiga. (2024). Harnessing a T1 Phage-Derived Spanin for Developing Phage-Based Antimicrobial Development. Biodes Res 6: 0028.
Young, R. (2014). Phage lysis: three steps, three choices, one outcome. J Microbiol 52: 243-258.